EC 3.4.11.2: membrane alanyl aminopeptidase (BRENDA) (part 12 of 21)
Reaction: Release of an N-terminal amino acid, Xaa-/-Yaa- from a peptide, amide or arylamide. Xaa is preferably Ala, but may be most amino acids including Pro (slow action). When a terminal hydrophobic residue is followed by a prolyl residue, the two may be released as an intact Xaa-Pro dipeptide

IC50 (continued):
- 0.0207 mM for methyl N-[[(3S)-2,6-dioxo-3-[[(3,4,5-trimethoxyphenyl)carbonyl]amino]piperidin-1-yl]acetyl]methioninate; Homo sapiens [Zhang 2008b]
- 0.021 mM for phenyl [amino(phenyl)methyl]phosphonate (in sodium phosphate buffer (pH 7.2), at 25°C); Sus scrofa [Grzywa 2010b]
- 0.0211 mM for (2S)-2-amino-3-thiol-N-[(2R)-2-amino-3-phenylpropyl]propionamide hydrochloride (in 50 mM PBS, pH 7.2, at 37°C); Sus scrofa [Shang 2008b]
- 0.02135 mM for 1-amino-2-methylpropyl(methylcarbamothioyl)phosphinic acid (at 37°C in 100 mM Tris-HCl, pH 7.5); Rattus norvegicus [Grzywa 2010a]
- 0.0214 mM for methyl N-[[(3S)-2,6-dioxo-3-[[(3,4,5-trimethoxyphenyl)carbonyl]amino]piperidin-1-yl]acetyl]valinate; Homo sapiens [Zhang 2008b]
- 0.0215 mM for [(3S)-3-(alanylamino)-2,6-dioxopiperidin-1-yl]acetic acid (in 50 mM PBS buffer, pH 7.2, at 37°C); Sus scrofa [Li 2010]
- 0.0217 mM for methyl 2-([[(3S)-2,6-dioxo-3-[[(3,4,5-trimethoxyphenyl)carbonyl]amino]piperidin-1-yl]acetyl]amino)-4-(methylperoxy)-4-oxobutanoate; Homo sapiens [Zhang 2008b]
- 0.022 mM for 1-amino-3-phenylpropylphosphonic acid mono-(4-carboxyphenyl) ester (in sodium phosphate buffer (pH 7.2), at 25°C); Sus scrofa [Grzywa 2010b]
- 0.0221 mM for [(3S)-3-(leucylamino)-2,6-dioxopiperidin-1-yl]acetic acid (in 50 mM PBS buffer, pH 7.2, at 37°C); Sus scrofa [Li 2010]
- 0.0228 mM for 6-hydroxy-6-oxo-N-1,3-thiazol-2-yl-N2-[(3,4,5-trimethoxyphenyl)carbonyl]-L-norleucinamide; Homo sapiens [Zhang 2008b]
- 0.0233 mM for ethyl [(3S)-3-(isoleucylamino)-2,6-dioxopiperidin-1-yl]acetate (in 50 mM PBS buffer, pH 7.2, at 37°C); Sus scrofa [Li 2010]
- 0.0234 mM for (R)-5-(4-aminophenylamino)-5-oxo-4-(3,4,5-trimethoxybenzamido)pentanoic acid (in 50 mM PBS, pH 7.2 at 37°C); Sus scrofa [Li 2009a]
- 0.0234 mM for (S,E)-4-(3-(3,4-dimethoxyphenyl)acrylamido)-5-(4-fluorophenylamino)-5-oxopentanoic acid (in 50 mM PBS, pH 7.2 at 37°C); Sus scrofa [Li 2009b]
- 0.0234 mM for N-(4-aminophenyl)-6-hydroxy-6-oxo-N2-[(3,4,5-trimethoxyphenyl)carbonyl]-L-norleucinamide; Homo sapiens [Zhang 2008b]
- 0.0237 mM for ethyl (S)-2-(3-(2-aminoacetamido)-2,6-dioxopiperidin-1-yl)acetate (in 50 mM PBS buffer, pH 7.2, at 37°C); Sus scrofa [Li 2010]
- 0.0243 mM for (R)-5-(4-fluorophenylamino)-5-oxo-4-(3,4,5-trimethoxybenzamido)pentanoic acid (in 50 mM PBS, pH 7.2 at 37°C); Sus scrofa [Li 2009a]
- 0.0243 mM for N-(4-chlorophenyl)-6-hydroxy-6-oxo-N2-[(3,4,5-trimethoxyphenyl)carbonyl]-L-norleucinamide; Homo sapiens [Zhang 2008b]
- 0.025 mM for [3-nitro-2-(2-nitrophenyl)-4-oxo-4H-chromen-8-yl]acetic acid (IC50: 0.025 mM); Homo sapiens [Xu 2005]
- 0.027 mM for 1,10-phenanthroline (pH 7.4, 37°C, presence of 0.005 mM EDTA); Homo sapiens [Vanderheyden 2006]
- 0.028 mM for [amino(phenyl)methyl](1-hydroxypentyl)phosphinic acid; Homo sapiens [Zhang 2008b]
- 0.0288 mM for ethyl [(3S)-2,6-dioxo-3-(valylamino)piperidin-1-yl]acetate (in 50 mM PBS buffer, pH 7.2, at 37°C); Sus scrofa [Li 2010]
- 0.0297 mM for (1-benzyl-1H-imidazol-4-yl)methyl 6-oxidanyl-6-oxidanylidene-N-[(3,4,5-trimethoxyphenyl)carbonyl]-L-norleucylalaninate; Homo sapiens [Zhang 2008b]
- 0.0302 mM for methyl 6-oxidanyl-6-oxidanylidene-N-[(3,4,5-trimethoxyphenyl)carbonyl]-L-norleucyl-(4R)-4-(benzyloxy)prolinate; Homo sapiens [Zhang 2008b]
- 0.0304 mM for L-methionyl-N1-[(2R)-2-amino-3-phenylpropyl]-L-leucinamide hydrochloride; Homo sapiens [Shang 2009]
- 0.0308 mM for ethyl [(3S)-3-(leucylamino)-2,6-dioxopiperidin-1-yl]acetate (in 50 mM PBS buffer, pH 7.2, at 37°C); Sus scrofa [Li 2010]
- 0.0313 mM for (2R,3S)-2-amino-3-hydroxy-N-((S)-1-(hydroxyamino)-1-oxo-3-phenylpropan-2-yl)-3-(4-nitrophenyl)propanamide (in 50 mM PBS buffer, pH 7.2, at 37°C); Sus scrofa [Yang 2009]
- 0.0314 mM for (2R)-N-[5-(4-methoxyphenyl)-1,3,4-thiadiazol-2-yl]-2-[(cinnamoyl)amino]-propanamide (in 50 mM PBS, pH 7.2, at 37°C); Sus scrofa [Tu 2008]
- 0.0321 mM for ethyl [(3S)-3-{[(2S)-2-amino-2-(pyrrolidin-2-yl)acetyl]amino}-2,6-dioxopiperidin-1-yl]acetate (in 50 mM PBS buffer, pH 7.2, at 37°C); Sus scrofa [Li 2010]
- 0.0332 mM for L-ornithyl-N1-[(2R)-2-amino-3-phenylpropyl]-L-cysteinamide hydrochloride; Homo sapiens [Shang 2009]
- 0.0337 mM for (2S)-2-amino-3-hydroxyl-N-[(2R)-2-amino-3-phenylpropyl]propionamide hydrochloride (in 50 mM PBS, pH 7.2, at 37°C); Sus scrofa [Shang 2008b]
- 0.0345 mM for (S,E)-5-(4-chlorophenylamino)-4-(3-(3,4-dimethoxyphenyl)acrylamido)-5-oxopentanoic acid (in 50 mM PBS, pH 7.2 at 37°C); Sus scrofa [Li 2009b]
- 0.0346 mM for (S)-2-((S)-2-((2R,3S)-2-amino-3-hydroxy-3-(4-nitrophenyl)-propanamido)-4-methylpentanamido)-3-phenylpropanoic acid (in 50 mM PBS buffer, pH 7.2, at 37°C); Sus scrofa [Yang 2009]
- 0.035 mM for 1-amino-4-methylpentyl(phenylcarbamoyl)phosphinic acid; Homo sapiens [Zhang 2008b]
- 0.0353 mM for (2R)-N-[5-(4-bromophenyl)-1,3,4-thiadiazol-2-yl]-2-[(p-coumaroyl)amino]-propanamide (in 50 mM PBS, pH 7.2, at 37°C); Sus scrofa [Tu 2008]
- 0.036 mM for 2-cinnamamido-N1-hydroxy-N4-propylsuccinamide (in 0.05 mM PBS, pH 7.2, at 37°C); Sus scrofa [Liu 2009a]
- 0.0368 mM for methyl 6-oxidanyl-6-oxidanylidene-N-[(3,4,5-trimethoxyphenyl)carbonyl]-L-norleucylserinate; Homo sapiens [Zhang 2008b]
- 0.0381 mM for ethyl [(3S)-2,6-dioxo-3-(phenylalanylamino)piperidin-1-yl]acetate (in 50 mM PBS buffer, pH 7.2, at 37°C); Sus scrofa [Li 2010]
- 0.0381 mM for methyl N2-[[(3S)-2,6-dioxo-3-[[(3,4,5-trimethoxyphenyl)carbonyl]amino]piperidin-1-yl]acetyl]lysinate; Homo sapiens [Zhang 2008b]
- 0.0383 mM for (S,E)-5-(2-chlorophenylamino)-4-(3-(3,4-dimethoxyphenyl)acrylamido)-5-oxopentanoic acid (in 50 mM PBS, pH 7.2 at 37°C); Sus scrofa [Li 2009b]
- 0.0384 mM for methyl (2S,4R)-4-hydroxy-1-[(4-methylphenyl)sulfonyl]pyrrolidine-2-carboxylate; Homo sapiens [Zhang 2008b]
- 0.0399 mM for (2R)-N-[5-(4-methoxyphenyl)-1,3,4-thiadiazol-2-yl]-2-[(phenylacetyl)-amino]-propanamide (in phosphate sodium buffer (pH 7.2, 50 mM), at 37°C); Homo sapiens [Li 2009c]
- 0.0399 mM for (2R)-N-[5-(4-methoxyphenyl)-1,3,4-thiadiazol-2-yl]-2-[(phenylacetyl)amino]-propanamide (in 50 mM PBS, pH 7.2, at 37°C); Sus scrofa [Li 2008]
- 0.04 mM for (R)-5-(4-chlorophenylamino)-5-oxo-4-(3,4,5-trimethoxybenzamido)pentanoic acid (in 50 mM PBS, pH 7.2 at 37°C); Sus scrofa [Li 2009a]
- 0.0401 mM for (R)-5-oxo-5-4-[(1,3-thiazole-2-amino)sulfonyl]phenylamino-4-[(3,4,5-trimethoxybenzamido)]pentanoic acid (in 50 mM PBS, pH 7.2 at 37°C); Sus scrofa [Li 2009a]
- 0.041 mM for ethyl [(3S)-3-(lysylamino)-2,6-dioxopiperidin-1-yl]acetate (in 50 mM PBS buffer, pH 7.2, at 37°C); Sus scrofa [Li 2010]
- 0.0414 mM for 6-hydroxy-N-(methoxycarbonyl)-N-methyl-6-oxo-N2-[(3,4,5-trimethoxyphenyl)carbonyl]-L-norleucinamide; Homo sapiens [Zhang 2008b]
- 0.0416 mM for methyl (2S,4R)-4-hydroxy-1-(methylsulfonyl)pyrrolidine-2-carboxylate; Homo sapiens [Zhang 2008b]
- 0.0419 mM for (R)-5-(4-bromophenylamino)-5-oxo-4-(3,4,5-trimethoxybenzamido)pentanoic acid (in 50 mM PBS, pH 7.2 at 37°C); Sus scrofa [Li 2009a]
- 0.042 mM for (aminomethyl)[amino(phenyl)methyl]phosphinic acid; Homo sapiens [Zhang 2008b]
- 0.042 mM for ethyl [(3S)-3-(methionylamino)-2,6-dioxopiperidin-1-yl]acetate (in 50 mM PBS buffer, pH 7.2, at 37°C); Sus scrofa [Li 2010]
- 0.042 mM for methyl N2-[[(3S)-2,6-dioxo-3-[[(3,4,5-trimethoxyphenyl)carbonyl]amino]piperidin-1-yl]acetyl]-N5-(nitrocarbamimidoyl)ornithinate; Homo sapiens [Zhang 2008b]
- 0.0431 mM for methyl N-[[(3S)-2,6-dioxo-3-[[(3,4,5-trimethoxyphenyl)carbonyl]amino]piperidin-1-yl]acetyl]tryptophanate; Homo sapiens [Zhang 2008b]
- 0.0437 mM for (4S,E)-4-(3-(3,4-dimethoxyphenyl)acrylamido)-5-(3-(4-fluorophenyl)-1-methoxy-1-oxopropan-2-ylamino)-5-oxopentanoic acid (in 50 mM PBS, pH 7.2 at 37°C); Sus scrofa [Li 2009b]
- 0.0446 mM for (2R)-N-[5-(4-nitrophenyl)-1,3,4-thiadiazol-2-yl]-2-[(p-methoxycinnamoyl)amino]-propanamide (in 50 mM PBS, pH 7.2, at 37°C); Sus scrofa [Tu 2008]
- 0.0448 mM for methyl N-[[(3S)-2,6-dioxo-3-[[(3,4,5-trimethoxyphenyl)carbonyl]amino]piperidin-1-yl]acetyl]tyrosinate; Homo sapiens [Zhang 2008b]
- 0.045 mM for L-leucyl-N1-[(2R)-2-amino-3-phenylpropyl]-Lcysteinamide hydrochloride; Homo sapiens [Shang 2009]
- 0.0456 mM for (R)-5-(4-chloro-2-fluorobenzylamino)-5-oxo-4-(3,4,5-trimethoxybenzamido)pentanoic acid (in 50 mM PBS, pH 7.2 at 37°C); Sus scrofa [Li 2009a]
- 0.0459 mM for N-[5-(4-methoxyphenyl)-1,3,4-thiadiazol-2-yl]-2-[(phenylsulfonyl)amino]-glycine amide (in 50 mM PBS, pH 7.2, at 37°C); Sus scrofa [Li 2008]
- 0.046 mM for (1-aminoethyl)[amino(phenyl)methyl]phosphinic acid; Homo sapiens [Zhang 2008b]
- 0.046 mM for 1,10-phenanthroline (pH 7.4, 37°C, presence of 0.05 mM EDTA); Sus scrofa [Vanderheyden 2006]
- 0.0462 mM for methyl N-[[(3S)-2,6-dioxo-3-[[(3,4,5-trimethoxyphenyl)carbonyl]amino]piperidin-1-yl]acetyl]-L-phenylalaninate; Homo sapiens [Zhang 2008b]
- 0.0462 mM for methyl N-[[(3S)-2,6-dioxo-3-[[(3,4,5-trimethoxyphenyl)carbonyl]amino]piperidin-1-yl]acetyl]leucinate; Homo sapiens [Zhang 2008b]
- 0.048 mM for [amino(phenyl)methyl](1-hydroxyethyl)phosphinic acid; Homo sapiens [Zhang 2008b]
- 0.048 mM for [amino(phenyl)methyl](1-hydroxyethyl)phosphinic acid (at 37°C in 100 mM Tris-HCl, pH 7.5); Sus scrofa [Grzywa 2010a]
- 0.0485 mM for (3S)-N-hydroxy-2-[(4-methylphenyl)sulfonyl]-6,10-dioxa-2-azaspiro[4.5]decane-3-carboxamide; Homo sapiens [Zhang 2008b]
- 0.0488 mM for (2R)-N-[5-(4-methoxyphenyl)-1,3,4-thiadiazol-2-yl]-2-[(phenylsulfonyl)amino]-propanamide (in 50 mM PBS, pH 7.2, at 37°C); Sus scrofa [Li 2008]
- 0.0488 mM for (2R)-N-[5-(4-methoxyphenyl)-1,3,4-thiadiazol-2-yl]-2-[(phenylsulfonyl)amino]-propanamide (in phosphate sodium buffer (pH 7.2, 50 mM), at 37°C); Homo sapiens [Li 2009c]
- 0.0492 mM for L-cysteinyl-N-[(2R)-2-amino-3-phenylpropyl]-L-phenylalaninamide hydrochloride; Homo sapiens [Shang 2009]
- 0.0493 mM for methyl N-[[(3S)-2,6-dioxo-3-[[(3,4,5-trimethoxyphenyl)carbonyl]amino]piperidin-1-yl]acetyl]isoleucinate; Homo sapiens [Zhang 2008b]
- 0.0498 mM for [(3S)-2,6-dioxo-3-[[(3,4,5-trimethoxyphenyl)carbonyl]amino]piperidin-1-yl]acetic acid; Homo sapiens [Zhang 2008b]
- 0.05 mM for (1-aminobutyl)(1-amino-3-methylbutyl)phosphinic acid; Homo sapiens [Zhang 2008b]
- 0.05 mM for (4R)-4-(ethylamino)-2-(3-methoxypropyl)-1,1-dioxo-1,2,3,4-tetrahydro-1lambda~6~-thieno[3,2-e][1,2]thiazine-6-sulfonamide (IC50 is 0.05 mM); Homo sapiens [Bauvois 2006]
- 0.05 mM for bis(1-amino-3-methylbutyl)phosphinic acid; Homo sapiens [Zhang 2008b]
- 0.05 mM for methyl 2-chloro-N-[[(3S)-2,6-dioxo-3-[[(3,4,5-trimethoxyphenyl)carbonyl]amino]piperidin-1-yl]acetyl]alaninate; Homo sapiens [Zhang 2008b]
- 0.0503 mM for methyl N-[[(3S)-2,6-dioxo-3-[[(3,4,5-trimethoxyphenyl)carbonyl]amino]piperidin-1-yl]acetyl]cysteinate; Homo sapiens [Zhang 2008b]
- 0.0504 mM for (S,E)-4-(3-(3,4-dimethoxyphenyl)acrylamido)-5-(2-methoxy-2-oxoethylamino)-5-oxopentanoic acid (in 50 mM PBS, pH 7.2 at 37°C); Sus scrofa [Li 2009b]
- 0.0505 mM for (2S)-2,5-amino-N-[(2R)-2-amino-3-phenylpropyl]-valeramide hydrochloride (in 50 mM PBS, pH 7.2, at 37°C); Sus scrofa [Shang 2008b]
- 0.0507 mM for methyl 6-oxidanyl-6-oxidanylidene-N-[(3,4,5-trimethoxyphenyl)carbonyl]-L-norleucyl-L-methioninate; Homo sapiens [Zhang 2008b]
- 0.0512 mM for (R)-5-(4-bromo-2-fluorobenzylamino)-5-oxo-4-(3,4,5-trimethoxybenzamido)pentanoic acid (in 50 mM PBS, pH 7.2 at 37°C); Sus scrofa [Li 2009a]
- 0.0514 mM for (2R,3S)-2-amino-3-hydroxy-N-(4-hydroxyphenethyl)-3-(4-nitrophenyl) propanamide (in 50 mM PBS buffer, pH 7.2, at 37°C); Sus scrofa [Yang 2009]
- 0.0519 mM for methyl N-[[(3S)-2,6-dioxo-3-[[(3,4,5-trimethoxyphenyl)carbonyl]amino]piperidin-1-yl]acetyl]threoninate; Homo sapiens [Zhang 2008b]
- 0.0522 mM for N-[5-(4-methoxyphenyl)-1,3,4-thiadiazol-2-yl]-2-[(phenylacetyl)amino]-glycine amide (in 50 mM PBS, pH 7.2, at 37°C); Sus scrofa [Li 2008]
- 0.0532 mM for 6-hydroxy-N-(methoxycarbonyl)-6-oxo-N2-[(3,4,5-trimethoxyphenyl)carbonyl]-L-norleucinamide; Homo sapiens [Zhang 2008b]
- 0.0538 mM for methyl (2S,4R)-4-hydroxy-1-(phenylsulfonyl)pyrrolidine-2-carboxylate; Homo sapiens [Zhang 2008b]
- 0.054 mM for (S)-2-((2R,3S)-2-amino-3-hydroxy-3-(4-nitrophenyl)-propanamido)-N-hydroxy-4-methylpentanamide (in 50 mM PBS buffer, pH 7.2, at 37°C); Sus scrofa [Yang 2009]
- 0.0541 mM for (2R)-N-[5-(4-nitrophenyl)-1,3,4-thiadiazol-2-yl]-2-[(p-coumaroyl)amino]-propanamide (in 50 mM PBS, pH 7.2, at 37°C); Sus scrofa [Tu 2008]
- 0.0549 mM for methyl (2S)-1-[(4-methylphenyl)sulfonyl]-4-oxopyrrolidine-2-carboxylate; Homo sapiens [Zhang 2008b]
- 0.055 mM for 1-aminopentylphosphonic acid mono-(4-carboxyphenyl) ester (in sodium phosphate buffer (pH 7.2), at 25°C); Sus scrofa [Grzywa 2010b]
- 0.0551 mM for (4S,E)-4-(3-(3,4-dimethoxyphenyl)acrylamido)-5-(1-methoxy-1-oxopropan-2-ylamino)-5-oxopentanoic acid (in 50 mM PBS, pH 7.2 at 37°C); Sus scrofa [Li 2009b]
- 0.0554 mM for methyl N-[[(3S)-2,6-dioxo-3-[[(3,4,5-trimethoxyphenyl)carbonyl]amino]piperidin-1-yl]acetyl]glycinate; Homo sapiens [Zhang 2008b]
- 0.0568 mM for (S,E)-4-(3-(3,4-dimethoxyphenyl)acrylamido)-5-(2-fluorophenylamino)-5-oxopentanoic acid (in 50 mM PBS, pH 7.2 at 37°C); Sus scrofa [Li 2009b]
- 0.0578 mM for (3S)-N-hydroxy-2-(phenylsulfonyl)-6,10-dioxa-2-azaspiro[4.5]decane-3-carboxamide; Homo sapiens [Zhang 2008b]
- 0.0578 mM for (R)-4-(4-carboxy-2-(3,4,5-trimethoxybenzamido)butanamido)-2-hydroxybenzoic acid (in 50 mM PBS, pH 7.2 at 37°C); Sus scrofa [Li 2009a]
- 0.0581 mM for (S,E)-5-(4-bromophenylamino)-4-(3-(3,4-dimethoxyphenyl)acrylamido)-5-oxopentanoic acid (in 50 mM PBS, pH 7.2 at 37°C); Sus scrofa [Li 2009b]
- 0.0585 mM for L-valyl-N-[(2R)-2-amino-3-phenylpropyl]-L-phenylalaninamide hydrochloride; Homo sapiens [Shang 2009]
- 0.0588 mM for L-valyl-N1-[(2R)-2-amino-3-phenylpropyl]-L-cysteinamide hydrochloride; Homo sapiens [Shang 2009]
- 0.0602 mM for N-[5-(4-fluorophenyl)-1,3,4-thiadiazol-2-yl]-2-[(phenylsulfonyl)amino]-glycine amide (in 50 mM PBS, pH 7.2, at 37°C); Sus scrofa [Li 2008]
- 0.0604 mM for (S)-2-((2R,3S)-2-amino-3-hydroxy-3-(4-nitrophenyl)-propanamido)-3-phenylpropanoic acid (in 50 mM PBS buffer, pH 7.2, at 37°C); Sus scrofa [Yang 2009]
- 0.0605 mM for (4S,E)-5-(1,4-dimethoxy-1,4-dioxobutan-2-ylamino)-4-(3-(3,4-dimethoxyphenyl)acrylamido)-5-oxopentanoic acid (in 50 mM PBS, pH 7.2 at 37°C); Sus scrofa [Li 2009b]
- 0.0618 mM for (3S)-N-hydroxy-2-[(4-methylphenyl)sulfonyl]-6,11-dioxa-2-azaspiro[4.6]undecane-3-carboxamide; Homo sapiens [Zhang 2008b]
- 0.0634 mM for methyl [(3S)-2,6-dioxo-3-[[(3,4,5-trimethoxyphenyl)carbonyl]amino]piperidin-1-yl]acetate; Homo sapiens [Zhang 2008b]
- 0.0643 mM for ethyl [(3S)-3-(alanylamino)-2,6-dioxopiperidin-1-yl]acetate (in 50 mM PBS buffer, pH 7.2, at 37°C); Sus scrofa [Li 2010]
- 0.0651 mM for N4-benzyl-2-cinnamamido-N1-hydroxysuccinamide (in 0.05 mM PBS, pH 7.2, at 37°C); Sus scrofa [Liu 2009a]
- 0.0658 mM for (R)-4-(4-carboxy-2-(3,4,5-trimethoxybenzamido)butanamido)benzoic acid (in 50 mM PBS, pH 7.2 at 37°C); Sus scrofa [Li 2009a]
- 0.0659 mM for (R)-5-(3-iodobenzylamino)-5-oxo-4-(3,4,5-trimethoxybenzamido)pentanoic acid (in 50 mM PBS, pH 7.2 at 37°C); Sus scrofa [Li 2009a]
- 0.0659 mM for 2-cinnamamido-N1-hydroxy-N4-isopropylsuccinamide (in 0.05 mM PBS, pH 7.2, at 37°C); Sus scrofa [Liu 2009a]
- 0.0688 mM for (2R)-N-[5-(4-methoxyphenyl)-1,3,4-thiadiazol-2-yl]-2-[(p-coumaroyl)amino]-propanamide (in 50 mM PBS, pH 7.2, at 37°C); Sus scrofa [Tu 2008]
- 0.0692 mM for (4S,E)-4-(3-(3,4-dimethoxyphenyl)acrylamido)-5-(1-methoxy-3-methyl-1-oxobutan-2-ylamino)-5-oxopentanoic acid (in 50 mM PBS, pH 7.2 at 37°C); Sus scrofa [Li 2009b]
- 0.0698 mM for (2R)-N-[5-(4-methoxyphenyl)-1,3,4-thiadiazol-2-yl]-2-[(benzoyl)amino]-propanamide (in phosphate sodium buffer (pH 7.2, 50 mM), at 37°C); Homo sapiens [Li 2009c]
- 0.0724 mM for (R)-5-(2-nicotinoylhydrazinyl)-5-oxo-4-(3,4,5-trimethoxybenzamido)pentanoic acid (in 50 mM PBS, pH 7.2 at 37°C); Sus scrofa [Li 2009a]
- 0.0732 mM for (3S)-N-hydroxy-2-[(4-methylphenyl)sulfonyl]-6,12-dioxa-2-azaspiro[4.7]dodecane-3-carboxamide; Homo sapiens [Zhang 2008b]
- 0.074 mM for probestin (IC50: 74 microM); Bombyx mori [Hua 1998]
- 0.074 mM for probestin (isozyme APN4: IC50 is 0.074 mM, inhibits also isozyme APN1); Bombyx mori [Adang 2004]
- 0.0758 mM for methyl (2S)-4-oxo-1-(phenylsulfonyl)pyrrolidine-2-carboxylate; Homo sapiens [Zhang 2008b]
- 0.076 mM for (aminomethyl)(1-amino-3-methylbutyl)phosphinic acid; Homo sapiens [Zhang 2008b]
- 0.0785 mM for (2R)-N-[5-(4-methoxyphenyl)-1,3,4-thiadiazol-2-yl]-2-[(p-methoxycinnamoyl)amino]-propanamide (in 50 mM PBS, pH 7.2, at 37°C); Sus scrofa [Tu 2008]
- 0.0785 mM for (R)-5-(3-chloro-4-fluorophenylamino)-5-oxo-4-(3,4,5-trimethoxybenzamido)pentanoic acid (in 50 mM PBS, pH 7.2 at 37°C); Sus scrofa [Li 2009a]
- 0.0804 mM for (R)-5-(2,5-dichlorophenylamino)-5-oxo-4-(3,4,5-trimethoxybenzamido)pentanoic acid (in 50 mM PBS, pH 7.2 at 37°C); Sus scrofa [Li 2009a]
- 0.0805 mM for (S,E)-5-(3-chlorophenylamino)-4-(3-(3,4-dimethoxyphenyl)acrylamido)-5-oxopentanoic acid (in 50 mM PBS, pH 7.2 at 37°C); Sus scrofa [Li 2009b]
- 0.0827 mM for (3S)-N-hydroxy-2-(phenylsulfonyl)-6,11-dioxa-2-azaspiro[4.6]undecane-3-carboxamide; Homo sapiens [Zhang 2008b]
- 0.0847 mM for (2R)-N-[5-(4-nitrophenyl)-1,3,4-thiadiazol-2-yl]-2-[(cinnamoyl)amino]-propanamide (in 50 mM PBS, pH 7.2, at 37°C); Sus scrofa [Tu 2008]
- 0.0856 mM for (S)-2-((2R,3S)-2-amino-3-hydroxy-3-(4-nitrophenyl)-propanamido)-4-methylpentanoic acid (in 50 mM PBS buffer, pH 7.2, at 37°C); Sus scrofa [Yang 2009]
- 0.0866 mM for N4-(2-chlorophenyl)-2-cinnamamido-N1-hydroxysuccinamide (in 0.05 mM PBS, pH 7.2, at 37°C); Sus scrofa [Liu 2009a]
- 0.0877 mM for (R)-5-oxo-5-(2-(thiazole-2-carbonyl)hydrazinyl)-4-(3,4,5-trimethoxybenzamido)pentanoic acid (in 50 mM PBS, pH 7.2 at 37°C); Sus scrofa [Li 2009a]
- 0.0895 mM for L-lysyl-N1-[(2R)-2-amino-3-phenylpropyl]-L-phenylalaninamide hydrochloride; Homo sapiens [Shang 2009]
- 0.0896 mM for (R)-5-(2,4-difluorophenylamino)-5-oxo-4-(3,4,5-trimethoxybenzamido)pentanoic acid (in 50 mM PBS, pH 7.2 at 37°C); Sus scrofa [Li 2009a]
- 0.0903 mM for (2R,3S)-2-amino-N-(2-(benzo[d][1,3]dioxol-5-yl)ethyl)-3-hydroxy-3-(4-nitrophenyl)propanamide (in 50 mM PBS buffer, pH 7.2, at 37°C); Sus scrofa [Yang 2009]
- 0.0907 mM for (2R)-N-[5-(4-fluorophenyl)-1,3,4-thiadiazol-2-yl]-2-[(p-methoxycinnamoyl)amino]-propanamide (in 50 mM PBS, pH 7.2, at 37°C); Sus scrofa [Tu 2008]
- 0.0912 mM for N6-[(benzyloxy)carbonyl]-N-hydroxy-N2-(pyridin-3-ylcarbonyl)-L-lysinamide; Homo sapiens [Zhang 2008b]
- 0.0912 mM for N6-[(benzyloxy)carbonyl]-N2-isonicotinoyl-N1-hydroxy-L-lysinamide (in 50 mM PBS, pH 7.2, at 37°C); Sus scrofa [Wang 2008]
- 0.0926 mM for methyl (2S)-1-(methylsulfonyl)-4-oxopyrrolidine-2-carboxylate; Homo sapiens [Zhang 2008b]
- 0.0943 mM for N6-[(benzyloxy)carbonyl]-N-hydroxy-N2-(pyridin-3-ylcarbonyl)-L-lysinamide; Homo sapiens [Zhang 2008b]
- 0.0943 mM for N6-[(benzyloxy)carbonyl]-N2-(pyridin-3-ylcarbonyl)-N1-hydroxy-L-lysinamide (in 50 mM PBS, pH 7.2, at 37°C); Sus scrofa [Wang 2008]
- 0.0958 mM for N6-[(benzyloxy)carbonyl]-N-hydroxy-N2-[(3-nitrophenyl)carbonyl]-L-lysinamide; Homo sapiens [Zhang 2008b]
- 0.0958 mM for N6-[(benzyloxy)carbonyl]-N2-(3-nitrobenzoyl)-N1-hydroxy-L-lysinamide (in 50 mM PBS, pH 7.2, at 37°C); Sus scrofa [Wang 2008]
- 0.0964 mM for (2R)-N-[5-(4-chlorophenyl)-1,3,4-thiadiazol-2-yl]-2-[(phenylsulfonyl)-amino]-propanamide (in phosphate sodium buffer (pH 7.2, 50 mM), at 37°C); Homo sapiens [Li 2009c]
- 0.0964 mM for (2R)-N-[5-(4-chlorophenyl)-1,3,4-thiadiazol-2-yl]-2-[(phenylsulfonyl)amino]-propanamide (in 50 mM PBS, pH 7.2, at 37°C); Sus scrofa [Li 2008]
- 0.097 mM for N6-[(benzyloxy)carbonyl]-N-hydroxy-N2-(pyrazin-2-ylcarbonyl)-L-lysinamide; Homo sapiens [Zhang 2008b]
- 0.097 mM for N6-[(benzyloxy)carbonyl]-N2-(pyrazin-2-ylcarbonyl)-N1-hydroxy-L-lysinamide (in 50 mM PBS, pH 7.2, at 37°C); Sus scrofa [Wang 2008]
- 0.098 mM for iodoacetamide (IC50: 0.098 mM, kidney enzyme); Homo sapiens [Lendeckel 2004]
- 0.0986 mM for (S,E)-5-(3,5-difluorophenylamino)-4-(3-(3,4-dimethoxyphenyl)acrylamido)-5-oxopentanoic acid (in 50 mM PBS, pH 7.2 at 37°C); Sus scrofa [Li 2009b]
- 0.1 mM for 1-amino-2-ethylbutylphosphonic acid monophenyl ester (IC50 above 0.1 mM, in sodium phosphate buffer (pH 7.2), at 25°C); Sus scrofa [Grzywa 2010b]
- 0.1026 mM for (R)-5-[4-(aminosulfonyl)phenylamino]-5-oxo-4-[(3,4,5-trimethoxybenzamido)]pentanoic acid (in 50 mM PBS, pH 7.2 at 37°C); Sus scrofa [Li 2009a]
- 0.1028 mM for (S)-2-((2R,3S)-2-amino-3-hydroxy-3-(4-nitrophenyl)-propanamido)-3-methylpentanoic acid (in 50 mM PBS buffer, pH 7.2, at 37°C); Sus scrofa [Yang 2009]
- 0.104 mM for N-(1-(2-aminophenyl)-2,6-dioxopiperidin-3-yl)-3,4,5-trimethoxybenzamide (in 50 mM PBS, pH 7.2 at 37°C); Sus scrofa [Li 2009a]
- 0.1049 mM for (2R)-N-[5-(4-chlorophenyl)-1,3,4-thiadiazol-2-yl]-2-[(p-coumaroyl)amino]-propanamide (in 50 mM PBS, pH 7.2, at 37°C); Sus scrofa [Tu 2008]
- 0.1063 mM for (2R,3S)-2-amino-3-hydroxy-3-(4-nitrophenyl)-N-phenethylpropanamide (in 50 mM PBS buffer, pH 7.2, at 37°C); Sus scrofa [Yang 2009]
- 0.1067 mM for (3S)-N-hydroxy-2-(phenylsulfonyl)-6,12-dioxa-2-azaspiro[4.7]dodecane-3-carboxamide; Homo sapiens [Zhang 2008b]
- 0.107 mM for (2R)-N-[5-(4-methylphenyl)-1,3,4-thiadiazol-2-yl]-2-[(phenylacetyl)-amino]-propanamide (in phosphate sodium buffer (pH 7.2, 50 mM), at 37°C); Homo sapiens [Li 2009c]
- 0.107 mM for (2R)-N-[5-(4-methylphenyl)-1,3,4-thiadiazol-2-yl]-2-[(phenylacetyl)amino]-propanamide (in 50 mM PBS, pH 7.2, at 37°C); Sus scrofa [Li 2008]
- 0.1073 mM for (2R)-N-[5-(4-bromophenyl)-1,3,4-thiadiazol-2-yl]-2-[(phenylsulfonyl)-amino]-propanamide (in phosphate sodium buffer (pH 7.2, 50 mM), at 37°C); Homo sapiens [Li 2009c]
- 0.1073 mM for (2R)-N-[5-(4-bromophenyl)-1,3,4-thiadiazol-2-yl]-2-[(phenylsulfonyl)amino]-propanamide (in 50 mM PBS, pH 7.2, at 37°C); Sus scrofa [Li 2008]
- 0.1076 mM for (R)-5-oxo-5-(thiazol-2-ylamino)-4-(3,4,5-trimethoxybenzamido)pentanoic acid (in 50 mM PBS, pH 7.2 at 37°C); Sus scrofa [Li 2009a]
- 0.1079 mM for N6-[(benzyloxy)carbonyl]-N2-(4-nitrobenzoyl)-N1-hydroxy-L-lysinamide (in 50 mM PBS, pH 7.2, at 37°C); Sus scrofa [Wang 2008]
- 0.108 mM for N6-[(benzyloxy)carbonyl]-N2-(3-nitrobenzoyl)-L-lysine (in 50 mM PBS, pH 7.2, at 37°C); Sus scrofa [Wang 2008]
- 0.1082 mM for (2R)-N-[5-(4-bromophenyl)-1,3,4-thiadiazol-2-yl]-2-[(p-methoxycinnamoyl)amino]-propanamide (in 50 mM PBS, pH 7.2, at 37°C); Sus scrofa [Tu 2008]
- 0.1108 mM for N6-[(benzyloxy)carbonyl]-N2-[(3-nitrophenyl)carbonyl]-L-lysine; Homo sapiens [Zhang 2008b]
- 0.1119 mM for N6-[(benzyloxy)carbonyl]-N2-(4-bromobenzoyl)-N1-hydroxy-L-lysinamide (in 50 mM PBS, pH 7.2, at 37°C); Sus scrofa [Wang 2008]
- 0.1119 mM for N6-[(benzyloxy)carbonyl]-N2-[(4-bromophenyl)carbonyl]-N-hydroxy-L-lysinamide; Homo sapiens [Zhang 2008b]
- 0.1149 mM for (2R)-N-[5-(4-bromophenyl)-1,3,4-thiadiazol-2-yl]-2-[(cinnamoyl)amino]-propanamide (in 50 mM PBS, pH 7.2, at 37°C); Sus scrofa [Tu 2008]
- 0.115 mM for 2-cinnamamido-N1-hydroxy-N4-phenylsuccinamide (in 0.05 mM PBS, pH 7.2, at 37°C); Sus scrofa [Liu 2009a]
- 0.1152 mM for N-[5-(4-fluorophenyl)-1,3,4-thiadiazol-2-yl]-2-[(phenylacetyl)amino]-glycine amide (in 50 mM PBS, pH 7.2, at 37°C); Sus scrofa [Li 2008]
- 0.1153 mM for (2R)-N-[5-(4-fluorophenyl)-1,3,4-thiadiazol-2-yl]-2-[(phenylsulfonyl)amino]-propanamide (in 50 mM PBS, pH 7.2, at 37°C); Sus scrofa [Li 2008]
- 0.1153 mM for (2R)-N-[5-(4-fluorophenyl)-1,3,4-thiadiazol-2-yl]-2-[(phenylsulfonyl)amino]-propanamide (in phosphate sodium buffer (pH 7.2, 50 mM), at 37°C); Homo sapiens [Li 2009c]
- 0.1154 mM for (2R)-N-[5-(4-fluorophenyl)-1,3,4-thiadiazol-2-yl]-2-[(p-coumaroyl)amino]-propanamide (in 50 mM PBS, pH 7.2, at 37°C); Sus scrofa [Tu 2008]
- 0.1162 mM for N-[5-(4-chlorophenyl)-1,3,4-thiadiazol-2-yl]-2-[(phenylsulfonyl)amino]-glycine amide (in 50 mM PBS, pH 7.2, at 37°C); Sus scrofa [Li 2008]
- 0.1163 mM for (2R,3S)-2-amino-3-hydroxy-N-((S)-1-hydroxy-3-phenylpropan-2-yl)-3-(4-nitrophenyl)propanamide (in 50 mM PBS buffer, pH 7.2, at 37°C); Sus scrofa [Yang 2009]
- 0.1178 mM for (2R)-N-[5-(4-methylphenyl)-1,3,4-thiadiazol-2-yl]-2-[(benzoyl)amino]-propanamide (in phosphate sodium buffer (pH 7.2, 50 mM), at 37°C); Homo sapiens [Li 2009c]
- 0.1187 mM for (2S)-2-amino-4-methylthio-N-[(2R)-2-amino-3-phenylpropyl]butyramide hydrochloride (in 50 mM PBS, pH 7.2, at 37°C); Sus scrofa [Shang 2008b]
- 0.119 mM for 1,10-phenanthroline (pH 7.4, 37°C, presence of 0.005 mM EDTA); Sus scrofa [Vanderheyden 2006]
- 0.12 mM for 1-aminopropylphosphonic acid mono-(2,5-dimethylphenyl) ester (in sodium phosphate buffer (pH 7.2), at 25°C); Sus scrofa [Grzywa 2010b]
- 0.1239 mM for (2R)-N-[5-phenyl-1,3,4-thiadiazol-2-yl]-2-[(p-coumaroyl)amino]-propanamide (in 50 mM PBS, pH 7.2, at 37°C); Sus scrofa [Tu 2008]
- 0.1258 mM for (S,E)-4-(3-(3,4-dimethoxyphenyl)acrylamido)-5-(methylamino)-5-oxopentanoic acid (in 50 mM PBS, pH 7.2 at 37°C); Sus scrofa [Li 2009b]
- 0.1268 mM for (2R)-N-[5-(4-methylphenyl)-1,3,4-thiadiazol-2-yl]-2-[(p-coumaroyl)amino]-propanamide (in 50 mM PBS, pH 7.2, at 37°C); Sus scrofa [Tu 2008]
- 0.1272 mM for N6-[(benzyloxy)carbonyl]-N2-(2,4-dichlorobenzoyl)-L-lysine (in 50 mM PBS, pH 7.2, at 37°C); Sus scrofa [Wang 2008]
- 0.1272 mM for N6-[(benzyloxy)carbonyl]-N2-[(2,4-dichlorophenyl)carbonyl]-L-lysine; Homo sapiens [Zhang 2008b]
- 0.1311 mM for (2R)-N-[5-phenyl-1,3,4-thiadiazol-2-yl]-2-[(p-methoxycinnamoyl)amino]-propanamide (in 50 mM PBS, pH 7.2, at 37°C); Sus scrofa [Tu 2008]
- 0.1346 mM for (2R)-N-[5-(4-chlorophenyl)-1,3,4-thiadiazol-2-yl]-2-[(p-methoxycinnamoyl)amino]-propanamide (in 50 mM PBS, pH 7.2, at 37°C); Sus scrofa [Tu 2008]
- 0.1368 mM for (2R,3S)-2-amino-N-(2-chlorophenethyl)-3-hydroxy-3-(4-nitrophenyl)propanamide (in 50 mM PBS buffer, pH 7.2, at 37°C); Sus scrofa [Yang 2009]
- 0.1402 mM for (2R,3S)-2-amino-3-hydroxy-3-(4-nitrophenyl)propanoic acid (in 50 mM PBS buffer, pH 7.2, at 37°C); Sus scrofa [Yang 2009]
- 0.1411 mM for (2R)-N-[5-(4-methylphenyl)-1,3,4-thiadiazol-2-yl]-2-[(p-methoxycinnamoyl)amino]-propanamide (in 50 mM PBS, pH 7.2, at 37°C); Sus scrofa [Tu 2008]
- 0.1416 mM for (2R)-N-[5-phenyl-1,3,4-thiadiazol-2-yl]-2-[(phenylacetyl)amino]-propanamide (in 50 mM PBS, pH 7.2, at 37°C); Sus scrofa [Li 2008]
- 0.1416 mM for (2R)-N-[5-phenyl-1,3,4-thiadiazol-2-yl]-2-[(phenylacetyl)amino]-propanamide (in phosphate sodium buffer (pH 7.2, 50 mM), at 37°C); Homo sapiens [Li 2009c]
- 0.1421 mM for L-leucyl-N1-[(2R)-2-amino-3-phenylpropyl]-L-leucinamide hydrochloride; Homo sapiens [Shang 2009]
- 0.1424 mM for (2S)-2-amino-4-methyl-N-[(2R)-2-amino-3-phenylpropyl]valeramide hydrochloride (in 50 mM PBS, pH 7.2, at 37°C); Sus scrofa [Shang 2008b]
- 0.1447 mM for (2R,3S)-2-amino-3-hydroxy-N-(4-methoxybenzyl)-3-(4-nitrophenyl)propanamide (in 50 mM PBS buffer, pH 7.2, at 37°C); Sus scrofa [Yang 2009]
- 0.1476 mM for L-isoleucyl-N1-[(2R)-2-amino-3-phenylpropyl]-L-leucinamide hydrochloride; Homo sapiens [Shang 2009]
- 0.148 mM for actinonin (IC50: 148 microM); Bombyx mori [Hua 1998]
- 0.148 mM for actinonin (isozyme APN4: IC50 is 0.148 mM, inhibits also isozyme APN1); Bombyx mori [Adang 2004]
- 0.1484 mM for N-[5-(4-methylphenyl)-1,3,4-thiadiazol-2-yl]-2-[(phenylsulfonyl)amino]-glycine amide (in 50 mM PBS, pH 7.2, at 37°C); Sus scrofa [Li 2008]
- 0.1526 mM for (2R)-N-[5-(4-chlorophenyl)-1,3,4-thiadiazol-2-yl]-2-[(cinnamoyl)amino]-propanamide (in 50 mM PBS, pH 7.2, at 37°C); Sus scrofa [Tu 2008]
- 0.155 mM for (1-aminoethyl)(1-amino-3-methylbutyl)phosphinic acid; Homo sapiens [Zhang 2008b]
- 0.1573 mM for N-[5-(4-nitrorophenyl)-1,3,4-thiadiazol-2-yl]-2-[(phenylacetyl)amino]-glycine amide (in 50 mM PBS, pH 7.2, at 37°C); Sus scrofa [Li 2008]
- 0.1579 mM for L-isoleucyl-N1-[(2R)-2-amino-3-phenylpropyl]-L-phenylalaninamide hydrochloride; Homo sapiens [Shang 2009]
- 0.1587 mM for N6-[(benzyloxy)carbonyl]-N2-2-furoyl-N1-hydroxy-L-lysinamide (in 50 mM PBS, pH 7.2, at 37°C); Sus scrofa [Wang 2008]
- 0.1591 mM for N6-[(benzyloxy)carbonyl]-N2-(2-thienylcarbonyl)-N1-hydroxy-L-lysinamide (in 50 mM PBS, pH 7.2, at 37°C); Sus scrofa [Wang 2008]
- 0.1599 mM for (S)-2-((2R,3S)-2-amino-3-hydroxy-3-(4-nitrophenyl)-propanamido)-3-methylbutanoic acid (in 50 mM PBS buffer, pH 7.2, at 37°C); Sus scrofa [Yang 2009]
- 0.16 mM for 1-amino-2-methylpropyl(phenylcarbamoyl)phosphinic acid; Homo sapiens [Zhang 2008b]
- 0.162 mM for bestatin (in 50 mM PBS, pH 7.2, at 37°C); Sus scrofa [Shang 2008b]
- 0.1622 mM for (S)-2-((2R,3S)-2-amino-3-hydroxy-3-(4-nitrophenyl)-propanamido)-3-(1H-indol-2-yl)propanoic acid (in 50 mM PBS buffer, pH 7.2, at 37°C); Sus scrofa [Yang 2009]
- 0.1642 mM for (2S)-2,6-amino-N-[(2R)-2-amino-3-phenylpropyl]caproylamide hydrochloride (in 50 mM PBS, pH 7.2, at 37°C); Sus scrofa [Shang 2008b]
- 0.1643 mM for 6-amino-N-[(2R)-2-amino-3-phenylpropyl]caproylamide hydrochloride (in 50 mM PBS, pH 7.2, at 37°C); Sus scrofa [Shang 2008b]
- 0.1668 mM for N6-[(benzyloxy)carbonyl]-N2-(pyridin-3-ylcarbonyl)-L-lysine; Homo sapiens [Zhang 2008b]
- 0.1668 mM for N6-[(benzyloxy)carbonyl]-N2-(pyridin-3-ylcarbonyl)-L-lysine (in 50 mM PBS, pH 7.2, at 37°C); Sus scrofa [Wang 2008]
- 0.1678 mM for (2R)-N-[5-(4-nitrorophenyl)-1,3,4-thiadiazol-2-yl]-2-[(phenylsulfonyl)-amino]-propanamide (in phosphate sodium buffer (pH 7.2, 50 mM), at 37°C); Homo sapiens [Li 2009c]
- 0.1678 mM for (2R)-N-[5-(4-nitrorophenyl)-1,3,4-thiadiazol-2-yl]-2-[(phenylsulfonyl)amino]-propanamide (in 50 mM PBS, pH 7.2, at 37°C); Sus scrofa [Li 2008]
- 0.169 mM for (2R)-N-[5-(4-fluorophenyl)-1,3,4-thiadiazol-2-yl]-2-[(phenylacetyl)-amino]-propanamide (in phosphate sodium buffer (pH 7.2, 50 mM), at 37°C); Homo sapiens [Li 2009c]
- 0.169 mM for (2R)-N-[5-(4-fluorophenyl)-1,3,4-thiadiazol-2-yl]-2-[(phenylacetyl)amino]-propanamide (in 50 mM PBS, pH 7.2, at 37°C); Sus scrofa [Li 2008]
- 0.1699 mM for (2R,3S)-2-amino-3-hydroxy-3-(4-nitrophenyl)-N-propylpropanamide (in 50 mM PBS buffer, pH 7.2, at 37°C); Sus scrofa [Yang 2009]
- 0.1701 mM for (2R)-N-[5-phenyl-1,3,4-thiadiazol-2-yl]-2-[(benzoyl)-amino]-propanamide (in phosphate sodium buffer (pH 7.2, 50 mM), at 37°C); Homo sapiens [Li 2009c]
- 0.1736 mM for N1-[(2R)-2-amino-3-phenylpropyl]-N-(4-methoxybenzoyl)-L-phenylalaninamide hydrochloride; Homo sapiens [Shang 2009]
- 0.1737 mM for glycyl-N1-[(2R)-2-amino-3-phenylpropyl]-L-cysteinamide hydrochloride; Homo sapiens [Shang 2009]
- 0.1769 mM for (R)-5-(3-bromobenzylamino)-5-oxo-4-(3,4,5-trimethoxybenzamido)pentanoic acid (in 50 mM PBS, pH 7.2 at 37°C); Sus scrofa [Li 2009a]
- 0.1776 mM for (S,E)-5-(benzylamino)-4-(3-(3,4-dimethoxyphenyl)-acrylamido)-5-oxopentanoic acid (in 50 mM PBS, pH 7.2 at 37°C); Sus scrofa [Li 2009b]
- 0.178 mM for 1,10-phenanthroline (pH 7.4, 37°C); Sus scrofa [Vanderheyden 2006]
- 0.179 mM for 1,10-phenanthroline (pH 7.4, 37°C); Homo sapiens [Vanderheyden 2006]
- 0.1809 mM for L-leucyl-N1-[(2R)-2-amino-3-phenylpropyl]-L-phenylalaninamide hydrochloride; Homo sapiens [Shang 2009]
- 0.1832 mM for (2R,3S)-2-amino-3-hydroxy-3-(4-nitrophenyl)-N-propylpropanamide (in 50 mM PBS buffer, pH 7.2, at 37°C); Sus scrofa [Yang 2009]
- 0.1834 mM for (2R)-N-[5-(4-fluorophenyl)-1,3,4-thiadiazol-2-yl]-2-[(cinnamoyl)amino]-propanamide (in 50 mM PBS, pH 7.2, at 37°C); Sus scrofa [Tu 2008]
- 0.1843 mM for (S,E)-4-(3-(3,4-dimethoxyphenyl)acrylamido)-5-(ethylamino)-5-oxopentanoic acid (in 50 mM PBS, pH 7.2 at 37°C); Sus scrofa [Li 2009b]
- 0.188 mM for N6-[(benzyloxy)carbonyl]-N2-(4-bromobenzoyl)-L-lysine (in 50 mM PBS, pH 7.2, at 37°C); Sus scrofa [Wang 2008]
- 0.188 mM for N6-[(benzyloxy)carbonyl]-N2-[(4-bromophenyl)carbonyl]-L-lysine; Homo sapiens [Zhang 2008b]
- 0.189 mM for 2-cinnamamido-N1-hydroxy-N4-(4-nitrophenyl)succinamide (in 0.05 mM PBS, pH 7.2, at 37°C); Sus scrofa [Liu 2009a]
- 0.189 mM for 4-(butylamino)-2-cinnamamido-4-oxobutanoic acid (in 0.05 mM PBS, pH 7.2, at 37°C); Sus scrofa [Liu 2009a]
- 0.1905 mM for (2R)-N-[5-(4-fluorophenyl)-1,3,4-thiadiazol-2-yl]-2-[(benzoyl)amino]-propanamide (in phosphate sodium buffer (pH 7.2, 50 mM), at 37°C); Homo sapiens [Li 2009c]
- 0.1915 mM for N4-(4-chlorophenyl)-2-cinnamamido-N1-hydroxysuccinamide (in 0.05 mM PBS, pH 7.2, at 37°C); Sus scrofa [Liu 2009a]
- 0.1969 mM for L-tyrosyl-N1-[(2R)-2-amino-3-phenylpropyl]-L-leucinamide hydrochloride; Homo sapiens [Shang 2009]
- 0.1974 mM for N6-[(benzyloxy)carbonyl]-N2-(pyrazin-2-ylcarbonyl)-L-lysine; Homo sapiens [Zhang 2008b]
- 0.1974 mM for N6-[(benzyloxy)carbonyl]-N2-(pyrazin-2-ylcarbonyl)-L-lysine (in 50 mM PBS, pH 7.2, at 37°C); Sus scrofa [Wang 2008]
- 0.2 mM for 1-aminopentylphosphonic acid mono-(2,5-dimethylphenyl) ester (IC50 above 0.2 mM, in sodium phosphate buffer (pH 7.2), at 25°C); Sus scrofa [Grzywa 2010b]
- 0.2 mM for 1-aminopropylphosphonic acid mono-(4-carboxyphenyl) ester (in sodium phosphate buffer (pH 7.2), at 25°C); Sus scrofa [Grzywa 2010b]
- 0.2022 mM for N6-[(benzyloxy)carbonyl]-N2-(4-nitrobenzoyl)-L-lysine (in 50 mM PBS, pH 7.2, at 37°C); Sus scrofa [Wang 2008]
- 0.2024 mM for N1-[(2R)-2-amino-3-phenylpropyl]-N-(6-aminohexanoyl)-L-cysteinamide hydrochloride; Homo sapiens [Shang 2009]
- 0.204 mM for 2-cinnamamido-4-oxo-4-(pentylamino) butanoic acid (in 0.05 mM PBS, pH 7.2, at 37°C); Sus scrofa [Liu 2009a]
- 0.2045 mM for N-[(2R)-2-amino-3-phenylpropyl]-3,5-dinitrobenzamide hydrochloride (in 50 mM PBS, pH 7.2, at 37°C); Sus scrofa [Shang 2008b]
- 0.2058 mM for (2R)-N-[5-(4-chlorophenyl)-1,3,4-thiadiazol-2-yl]-2-[(phenylacetyl)-amino]-propanamide (in phosphate sodium buffer (pH 7.2, 50 mM), at 37°C); Homo sapiens [Li 2009c]
- 0.2058 mM for (2R)-N-[5-(4-chlorophenyl)-1,3,4-thiadiazol-2-yl]-2-[(phenylacetyl)amino]-propanamide (in 50 mM PBS, pH 7.2, at 37°C); Sus scrofa [Li 2008]
- 0.2062 mM for (2R)-N-[5-(4-methylphenyl)-1,3,4-thiadiazol-2-yl]-2-[(cinnamoyl)amino]-propanamide (in 50 mM PBS, pH 7.2, at 37°C); Sus scrofa [Tu 2008]

References:
[Hua 1998] Hua, G.; Tsukamoto, K.; Taguchi, R.; Tomita, M.; Miyajima, S.; Ikezawa, H. Characterization of aminopeptidase N from the brush border membrane of the larvae midgut of silkworm, Bombyx mori as a zinc enzyme [published erratum appears in Biochim Biophys Acta 1998 Sep 8;1387(1-2):486 (1998), Biochim. Biophys. Acta, 1383, 301-310.
[Lendeckel 2004] Lendeckel, U.; Bukowska, A.; Laettig, J.H.; Brandt, W. Alanyl-aminopeptidases in human T cells. Structures and functions (2004), Aminopeptidases in Biology and Disease (Hooper, N. M. ; Lendechel, U. , eds. ), 2, 201-227.
[Xu 2005] Xu, W.; Li, Q. Progress in the development of aminopeptidase N (APN/CD13) inhibitors (2005), Curr. Med. Chem., 5, 281-301.
[Adang 2004] Adang, M.J. Insect aminopeptidase N (2004), Handbook of Proteolytic Enzymes (Barrett, J. ; Rawlings, N. D. ; Woessner, J. F. , eds. ), 1, 296-299.
[Bauvois 2006] Bauvois, B.; Dauzonne, D. Aminopeptidase-N/CD13 (EC 3.4.11.2) inhibitors: chemistry, biological evaluations, and therapeutic prospects (2006), Med. Res. Rev., 26, 88-130.
[Vanderheyden 2006] Vanderheyden, P.M.; Demaegdt, H.; Swales, J.; Lenaerts, P.J.; De Backer, J.P.; Vogel, L.K.; Vauquelin, G. Synergistic inhibition of the enzymatic activity of aminopeptidase N by divalent metal ion chelators (2006), Fundam. Clin. Pharmacol., 20, 613-619.
[Li 2008] Li, S.H.; Li, G.; Huang, H.M.; Xiong, F.; Liu, C.M.; Tu, G.G. The synthesis and preliminary activity assay in vitro of peptide-like derivatives as APN inhibitors (2008), Arch. Pharm. Res., 31, 1231-1239.
[Wang 2008] Wang, Q.; Chen, M.; Zhu, H.; Zhang, J.; Fang, H.; Wang, B.; Xu, W. Design, synthesis, and QSAR studies of novel lysine derives as amino-peptidase N/CD13 inhibitors (2008), Bioorg. Med. Chem., 16, 5473-5481.
[Tu 2008] Tu, G.; Li, S.; Huang, H.; Li, G.; Xiong, F.; Mai, X.; Zhu, H.; Kuang, B.; Xu, W.F. Novel aminopeptidase N inhibitors derived from 1,3,4-thiadiazole scaffold (2008), Bioorg. Med. Chem., 16, 6663-6668.
[Shang 2008b] Shang, L.; Wang, Q.; Fang, H.; Mu, J.; Wang, X.; Yuan, Y.; Wang, B.; Xu, W. Novel 3-phenylpropane-1,2-diamine derivates as inhibitors of aminopeptidase N (APN) (2008), Bioorg. Med. Chem., 16, 9984-9990.
[Shang 2009] Shang, L.; Fang, H.; Zhu, H.; Wang, X.; Wang, Q.; Mu, J.; Wang, B.; Kishioka, S.; Xu, W. Design, synthesis and SAR studies of tripeptide analogs with the scaffold 3-phenylpropane-1,2-diamine as aminopeptidase N/CD13 inhibitors (2009), Bioorg. Med. Chem., 17, 2775-2784.
[Li 2009a] Li, X.; Wang, J.; Li, J.; Wu, J.; Li, Y.; Zhu, H.; Fan, R.; Xu, W. Novel aminopeptidase N inhibitors derived from antineoplaston AS2-5 (Part I) (2009), Bioorg. Med. Chem., 17, 3053-3060.
[Li 2009b] Li, X.; Wang, Y.; Wu, J.; Li, Y.; Wang, Q.; Xu, W. Novel aminopeptidase N inhibitors derived from antineoplaston AS2-5 (Part II) (2009), Bioorg. Med. Chem., 17, 3061-3071.
[Zhang 2008b] Zhang, X.; Xu, W. Aminopeptidase N (APN/CD13) as a target for anti-cancer agent design (2008), Curr. Med. Chem., 15, 2850-2865.
[Li 2009c] Li, S.H.; Li, G.; Huang, H.M.; Xiong, F.; Mai, X.; Kuang, B.H.; Liu, C.M.; Tu, G.G. Synthesis of 1,3,4-thiadiazole derivatives as aminopeptidase N inhibitors (2009), Pharmazie, 64, 67-70.
[Grzywa 2010a] Grzywa, R.; Oleksyszyn, J.; Salvesen, G.S.; Drag, M. Identification of very potent inhibitor of human aminopeptidase N (CD13) (2010), Bioorg. Med. Chem. Lett., 20, 2497-2499.
[Yang 2009] Yang, K.; Wang, Q.; Su, L.; Fang, H.; Wang, X.; Gong, J.; Wang, B.; Xu, W. Design and synthesis of novel chloramphenicol amine derivatives as potent aminopeptidase N (APN/CD13) inhibitors (2009), Bioorg. Med. Chem., 17, 3810-3817.
[Liu 2009a] Liu, Y.; Shang, L.; Fang, H.; Zhu, H.; Mu, J.; Wang, Q.; Wang, X.; Yuan, Y.; Xu, W. Design, synthesis, and preliminary studies of the activity of novel derivatives of N-cinnamoyl-L-aspartic acid as inhibitors of aminopeptidase N/CD13 (2009), Bioorg. Med. Chem., 17, 7398-7404.
[Grzywa 2010b] Grzywa, R.; Sokol, A.M.; Sienczyk, M.; Radziszewicz, M.; Kosciolek, B.; Carty, M.P.; Oleksyszyn, J. New aromatic monoesters of alpha-aminoaralkylphosphonic acids as inhibitors of aminopeptidase N/CD13 (2010), Bioorg. Med. Chem., 18, 2930-2936.
[Li 2010] Li, Q.; Fang, H.; Wang, X.; Xu, W. Novel cyclic-imide peptidomimetics as aminopeptidase N inhibitors. Structure-based design, chemistry and activity evaluation. II (2010), Eur. J. Med. Chem., 45, 1618-1626.